heptaprenyl diphosphate biosynthesis

Source: MetaCyc pathway diagram

Identifier: PWY-5807

Processes:
1. (2E,6E)-farnesyl diphosphate + 4 IPP => 4 diphosphate + all-trans-heptaprenyl diphosphate
   catalysed by: heptaprenyl diphosphate synthase (HepS, HepT) (needs or is activated by Mg2+)
